1-Acyl-sn-glycero-3-phosphoethanolamine (18:2(9Z,12Z)) (cpd30085) in ModelSEED biochemistry

Formed in:
- H2O + phosphatidylethanolamine (18:2(9Z,12Z)/18:3(5Z,9Z,12Z)) <=> H+ + 1-Acyl-sn-glycero-3-phosphoethanolamine (18:2(9Z,12Z)) + pinolenic acid (18:3(5Z,9Z,12Z)) (rxn35195)
Consumed in:
- 1-Acyl-sn-glycero-3-phosphoethanolamine (18:2(9Z,12Z)) + pinolenyl-coa <=> CoA + phosphatidylethanolamine (18:2(9Z,12Z)/18:3(5Z,9Z,12Z)) (rxn35154)
- H2O + 1-Acyl-sn-glycero-3-phosphoethanolamine (18:2(9Z,12Z)) <=> H+ + Glycerophosphoethanolamine + linoleic acid (all cis C18:2) n-6 (rxn35168)